Organism: Pseudomonas aeruginosa PAO1
Source: PAMDB

Proteins
Ornithine decarboxylase, constitutive (speC, PA4519); Gamma-glutamyl-gamma-aminobutyraldehyde dehydrogenase (puuC, PA5312); 4-aminobutyrate aminotransferase (gabT, PA0266)

Metabolites
Hydrogen ion; Water; NADH; NAD+; Carbon dioxide; 4-aminobutanal; putrescine; gamma-Aminobutyric acid; alpha-Ketoglutarate; L-glutamate; L-ornithine

Pathway: superpathway of ornithine degradation (ORNDEG-PWY)